Automatic matches of the figure's words to Homo sapiens gene names (unchecked): TLR4, IL18BP, BDNF

Caption: Proposed model of IL-18-mediated microglia/astrocyte interaction in the spinal cord. First, TLR4 triggers microglial activation through the p38 MAPK pathway . IL-18 produced by the TLR4/p38 MAPK signaling cascade in activated microglia stimulates IL-18R on astrocytes in a paracrine manner . IL-18 binding to IL-18R increases NFkB phosphorylation in astrocytes and causes GFAP upregulation . IL-18R expression is upregulated by IL-18R stimulation, thus accelerating this signaling pathway in astrocytes . IL-18 or other cytokines might stimulate microglia and astrocytes in an autocrine or paracrine manner and induce production of pro-inflammatory molecules, such as IL-1β, IL-6, and TNF-α, as well as COX-2 and inducible nitric oxide synthase . These pro-inflammatory molecules induced in glial cells sensitize dorsal horn neurons in the spinal cord .
Paper: Interleukin-18-Mediated Microglia/Astrocyte Interaction in the Spinal Cord Enhances Neuropathic Pain Processing after Nerve Injury. Kan Miyoshi, et al. J Neurosci. 2008 Nov 26;28(48):12775-12787. PMC6671812, F12
Pathway figure: Proposed model of IL-18-mediated microglia/astrocyte interaction in the spinal cord
